Complex: MdtABC-TolC multidrug efflux transport complex
Organism: Escherichia coli K-12
Complex Portal accession: CPX-2119
Also called: MdtBC efflux pump; MdtBC multidrug efflux pump

Responsible for the transport of xenobiotics, such as drugs, out of the cell, in particular from the periplasm. Single-component efflux transporters remove toxic compounds from the cytoplasm to the periplasmic space where tolC-dependent transporters expel them from the cell. Responsible for the extrusion of xenobiotics such as novobiocin, bile salts, quinolones, fosfomycin, detergents, zinc and myricetin.

Properties: Based on homology to AcrAB-TolC (CPX-4263), mdtC is predicted to have a broad tunnel beginning at the external cleft and continuing all the way to the interior edge of the binding pocket which narrows before it reaches the binding pocket. The xenobiotic is predicted to bind to the peripheral site near the cleft, inducing proton translocation through the mdtB subunit(s), causing conformational changes at the opening of the tunnel and the expansion of the binding pocket in the mdtC protomer, Three TolC protomers assemble to form a continuous, solvent-accessible conduit over 140 A long that spans both the outer membrane and periplasmic space.

Gene Ontology: periplasmic side of plasma membrane (GO:0098567); xenobiotic transmembrane transporter activity (GO:0042910); xenobiotic detoxification by transmembrane export across the cell outer membrane (GO:0140330); efflux pump complex (GO:1990281)

Components:
1. tolC (Outer membrane protein TolC, UniProt P02930), 3 copies
2. mdtA (Multidrug resistance protein MdtA, UniProt P76397)
3. mdtB (Multidrug resistance protein MdtB, UniProt P76398), 2 copies
4. mdtC (Multidrug resistance protein MdtC, UniProt P76399), 1 copy

Evidence: biological system reconstruction evidence based on inference from background scientific knowledge used in manual assertion (ECO:0005547)
References: PMID 12107133, PMID 26113845, PMID 20038594